The glutamate‐mediated liver regeneration pathway
Glutamate as a therapeutic strategy to promote liver regeneration. María del Mar Rigual, et al. Clin Transl Med. 2025 Jul;15(7). PMC12277660, F1

Schematic illustration of the glutamate‐mediated liver regeneration pathway. Following liver injury, loss of unconventional prefoldin RPB5 interactor 1 (URI1) in pericentral hepatocytes leads to decreased glutamine synthetase (GS) activity and increased glutamate release. Circulating glutamate activates bone marrow‐derived monocytes (BMDMs), which then migrate to the liver. In the hepatic environment, BMDMs stabilise hypoxia‐inducible factor 1‐alpha (HIF1α) and secrete Wnt3, promoting YAP1 activation and hepatocyte proliferation to restore liver mass

Candidate Homo sapiens genes, from OCR of the figure and alias matching: URI1, HIF1A, WNT3, YAP1
